A biosynthetic gene cluster
Organism: Bacteroides fragilis (NCBI taxon 817)
Biosynthetic class: saccharide
Locus: AF189282.1
Annotation: completeness unknown, quality questionable.

Genes, in cluster order
AAK68911.1 (334 aa, + strand): unknown
upaY (AAK68912.1; 172 aa, + strand): UpaY
upaZ (AAK68913.1; 157 aa, + strand): UpaZ
wzx (AAK68914.1; 482 aa, + strand): putative flippase. predicted role: biosynthetic, additional; domains Polysacc_synt
wcfM (AAK68915.1; 364 aa, + strand): putative galactopyranose mutase
wcfN (AAK68916.1; 291 aa, + strand): putative glycosyltransferase. predicted role: biosynthetic, additional; domains Glycos_transf_2
wzy (AAK68917.1; 434 aa, + strand): putative polymerase
wcfO (AAK68918.1; 347 aa, + strand): putative glycosyltransferase
wcfP (AAK68919.1; 378 aa, + strand): putative glycosyltransferase. predicted role: biosynthetic, additional; domains Glycos_transf_1
wcfQ (AAK68920.1; 268 aa, + strand): putative glycosyltransferase. predicted role: biosynthetic, additional; domains Glycos_transf_2
wcfR (AAK68921.1; 407 aa, + strand): putative amino sugar synthetase. predicted role: biosynthetic, additional; domains DegT_DnrJ_EryC1, Aminotran_1_2
wcfS (AAK68922.1; 198 aa, + strand): putative undecaprenyl-phosphate galactose phosphotransferase. predicted role: biosynthetic, additional; domains Bac_transf
pdiA (AAK68923.1; 198 aa, + strand): putative protein disulfide isomerase. predicted role: other
trnA (AAK68924.1; 621 aa, + strand): putative transporter
mtfA (AAK68925.1; 258 aa, - strand): putative methyltransferase

References: PMID 11401972

This cluster makes polysaccharide A (MIBiG BGC0001410).

Compounds
polysaccharide A